MNXR164045: reaction in the MetaNetX namespace

Reaction: a [TusD]-L-cysteine + a [TusE sulfur carrier protein]-S-sulfanylcysteine = a [TusD sulfur-carrier protein]-S-sulfanyl-L-cysteine + a [TusE sulfur carrier protein]-L-cysteine
Mass and charge balanced.
EC numbers: 2.8.1

The same reaction in each source database:
- MetaCyc RXN-18708: a [TusD sulfur-carrier protein]-S-sulfanyl-L-cysteine + a [TusE sulfur carrier protein]-L-cysteine => a [TusD]-L-cysteine + a [TusE sulfur carrier protein]-S-sulfanylcysteine
